Relations of Homo sapiens CCDC7 in Comparative Toxicogenomics Database, through Pathway Commons
Gene-to-gene relations here were derived automatically, often by joining two papers through a shared chemical. They need not mean that one gene acts on the other.

CCDC7 is affected by (+)-catechin [PMID 24763279]; CGP 52608 [PMID 28238834]; all-trans-retinoic acid [PMID 33167477]; butanal [PMID 26079696]; cannabidiol [PMID 36519830]; methotrexate [PMID 24449571]; sunitinib [PMID 31533062].
CCDC7 is in a complex with RORA.